# Kringle
Organism: Homo sapiens
Source: UniProt keyword, keyword

Members (18):
1. F12, F2, HABP2, HGF, HGFAC, KREMEN1, KREMEN2, LPA, LPAL2, MST1, MST1L, PIK3IP1, PLAT, PLAU, PLG, PRSS12, ROR1, ROR2